Gluconeogenesis in Polynucleobacter necessarius subsp. necessarius (strain STIR1)

Class: Carbohydrate biosynthesis

Member: Fructose-1,6-bisphosphatase class 1, gene fbp (Pnec_1187), UniProt B1XVF7, EC 3.1.3.11
  beta-D-fructose 1,6-bisphosphate + H2O = beta-D-fructose 6-phosphate + phosphate [RHEA:11064]
  Cofactors: Mg(2+)
  Location: Cytoplasm
  Evidence for the pathway: by sequence model
Member: Triosephosphate isomerase, gene tpiA (Pnec_0819), UniProt B1XUJ6, EC 5.3.1.1
  D-glyceraldehyde 3-phosphate = dihydroxyacetone phosphate [RHEA:18585]
  Location: Cytoplasm
  Function: Involved in the gluconeogenesis. Catalyzes stereospecifically the conversion of dihydroxyacetone phosphate (DHAP) to D-glyceraldehyde-3-phosphate (G3P).
  Evidence for the pathway: by sequence model
